Pathway figure: Apoptotic signaling pathway induced by Licochalcone-A in head and neck squamous carcinoma FaDu cells
Paper: Licochalcone-A Induces Intrinsic and Extrinsic Apoptosis via ERK1/2 and p38 Phosphorylation-mediated TRAIL Expression in Head and Neck Squamous Carcinoma FaDu Cells. Mi-Ra Park, et al. Food Chem Toxicol. ;77:34-43. PMC4522946, F6
Possible Homo sapiens genes, matched automatically to the figure's text: AN, BID, BAX, BCL2, BAD, FADD
